DIBOA (cpd11411) in ModelSEED biochemistry

formula C8H7NO4, charge 0, mass 181.0; SMILES O=C1C(O)Oc2ccccc2N1O; InChIKey COVOPZQGJGUPEY-UHFFFAOYSA-N

Synonyms: 2,4-Dihydroxy-1,4-benzoxazin-3-one; 2,4-Dihydroxy-1,4-benzoxazinone; 2,4-Dihydroxy-2H-1,4-benzoxazin-3(4H)-one; 2,4-dihydroxy-2H-1,4-benzoxazin-3(4H)-one; 2,4-dihydrozy-2H-1,4-benzoxazin-3(4H)-one

KEGG C15770; MetaCyc CPD-6365; ChEBI 63558

Formed in:
- NADPH + O2 + H+ + HBOA => H2O + NADP + DIBOA (rxn05132, EC 1.14.13.140)
- H2O + (2R)-4-hydroxy-3-oxo-3,4-dihydro-2H-1,4-benzoxazin-2-yl beta-D-glucopyranoside <=> beta-D-Glucose + DIBOA (rxn23411, EC 3.2.1.-)
- O2 + H+ + HBOA + NADH-P-OR-NOP <=> H2O + DIBOA + NAD-P-OR-NOP (rxn24192, EC 1.14.13.140)
- NADH + O2 + H+ + HBOA => H2O + NAD + DIBOA (rxn37274, EC 1.14.13.140)
- H2O + (2R)-4-hydroxy-3-oxo-3,4-dihydro-2H-1,4-benzoxazin-2-yl beta-D-glucopyranoside => D-Glucose + DIBOA (rxn41922, EC 3.2.1.182)
- O2 + HBOA + Reduced flavin <=> H2O + H+ + DIBOA + Flavin (rxn42737, EC 1.14.14.110)
- O2 + HBOA + reduced [NADPH--hemoprotein reductase] <=> H2O + H+ + DIBOA + oxidized [NADPH--hemoprotein reductase] (rxn50037)
- H2O + DIBOA beta-D-glucoside => D-Glucose + DIBOA (rxn50256)
Consumed in:
- DIBOA => TRIBOA (rxn05133)
- UDP-glucose + DIBOA <=> UDP + H+ + DIBOA-glucoside (rxn05135, EC 2.4.1.202)
- DIBOA + UDP-GLUCOSE <=> UDP + H+ + (2R)-4-hydroxy-3-oxo-3,4-dihydro-2H-1,4-benzoxazin-2-yl beta-D-glucopyranoside (rxn24225, EC 2.4.1.202)
- O2 + 2-Oxoglutarate + DIBOA => CO2 + Succinate + TRIBOA (rxn30879)
- UDP-glucose + DIBOA <=> UDP + H+ + (2R)-4-hydroxy-3-oxo-3,4-dihydro-2H-1,4-benzoxazin-2-yl beta-D-glucopyranoside (rxn37276, EC 2.4.1.202)
- UDP-glucose + DIBOA <=> UDP + H+ + DIBOA beta-D-glucoside (rxn50254)